MNXR169947: reaction in the MetaNetX namespace

Reaction: UDP + H(+) + 16alpha,17alpha-estriol 17-O-(beta-D-glucuronate) = UDP-alpha-D-glucuronate + 16alpha,17alpha-estriol
Mass and charge balanced.

The same reaction in each source database:
- Rhea 52916: 16alpha,17alpha-estriol + UDP-alpha-D-glucuronate = 16alpha,17alpha-estriol 17-O-(beta-D-glucuronate) + UDP + H(+)
